One subsystem of Rienksma2014 - Genome-scale constraint-based metabolic model of M.tuberculosis (BioModels MODEL1411110000), a genome-scale metabolic model of Mycobacterium tuberculosis: 1 reaction and 2 genes.

- L-Glutamate + Phenylpyruvate <=> 2-Oxoglutarate + L-Phenylalanine in the cytoplasm. R00694 (EC 2.6.1.1, 2.6.1.2), encoded by Rv3565 or Rv0337c.

Genes: Rv3565, Rv0337c

Subsystem: Phenylalanine metabolism